EC 2.4.1.127: monoterpenol beta-glucosyltransferase (BRENDA)
Reaction: UDP-glucose + (-)-menthol = UDP + (-)-menthyl O-beta-D-glucoside
Class: Transferases > Glycosyltransferases > Hexosyltransferases
Synonyms: glucosyltransferase, uridine diphosphoglucose-monoterpenol, UDPglucose:monoterpenol glucosyltransferase, uridine diphosphoglucose-monoterpenol glucosyltransferase

Martinkus, C.; Croteau, R. Metabolism of monoterpenes. Evidence for compartmentation of L-menthone metabolism in peppermint (Mentha piperita) leaves (1981), Plant Physiol., 68, 99-106.
Organisms: Mentha x piperita
Protein: cv. Black Mitcham
Natural substrates and products: UDPglucose + L-menthol -> UDP + L-menthyl-beta-D-glucoside (enzyme is involved in metabolism of L-menthone)
Substrates and products: UDPglucose + D-neomenthol -> UDP + D-neomenthyl-beta-D-glucoside; UDPglucose + L-menthol -> UDP + L-menthyl-beta-D-glucoside
Metals and ions: Mg2+ (20 mM, about 30% stimulation); MnCl2 (slight stimulation)
Activators (+): 2-mercaptoethanol (without addition 73% decrease of activity, suggesting a thiol function necessary for activity)
Inhibitors (-): Ca2+ (5 mM, strong); CdCl2 (strong); Co2+ (5 mM, strong); HgCl2 (strong); Ni2+ (5 mM, strong); p-hydroxymercuribenzoate (strong); Zn2+ (5 mM, strong)
KM: 0.048 mM for D-neomenthol; 0.059 mM for L-menthol; 0.2 mM for UDPglucose (reaction with D-neomenthol); 0.25 mM for UDPglucose (reaction with L-menthol)
Source tissue: leaf
Molecular weight: 46000 Da (gel filtration)
pH optimum: 7.3 (70 mM Tris-sodium maleate buffer); 7.7 (70 mM Na-phosphate buffer)
pH range: 6-8.5 (about 50% of maximal activity at pH 6.0 and pH 8.5, 70 mM Tris-sodium maleate buffer); 7.3-8.3 (about 50% of maximal activity at pH 7.3 and pH 8.3, 70 mM Na-phosphate buffer)
Purification: partial